gap junction delta-2 protein
KEGG ortholog K07373
Symbol: GJD2, CX36

[Pathways]
  Gap junction (map04540)

[Functional classification]
  KEGG Orthology (KO) > Brite Hierarchies > Protein families: signaling and cellular processes > Transporters
  Transporters > Other transporters > Pores ion channels

[Genes in model organisms]
  Homo sapiens (human): GJD2
  Mus musculus (house mouse): Gjd2
  Rattus norvegicus (rat): Gjd2
  Danio rerio (zebrafish): gjd6, gjd1b, 100334937, gjd2b, gjd1a

[Cross-references]
  GO: 0005243
  TC: 1.A.24.1.4

[References]
  Belluardo N et al. Structure, chromosomal localization, and brain expression of human Cx36 gene.
